# Axin-SMAD3 complex

Organism: Homo sapiens
Source: CORUM
Cell line: HEK293T cells
Purification: anti tag coimmunoprecipitation
Reference: PMID 11438668

Phosphorylation of SMAD3 by T(beta)R-I is faciliated in the presence of Axin. In the absence of ligand stimulation, Axin was colocalized with Smad3 in the cytoplasm in vivo. Upon receptor activation, Smad3 was strongly phosphorylated by TGF-beta type I receptor (TbetaR-I) in the presence of Axin, and dissociated from TbetaR-I and Axin.

Subunits (2):
- SMAD3 (SMAD family member 3): Mothers against decapentaplegic homolog 3
- AXIN1 (axin 1): Axin-1

Functions: cytoplasm; transforming growth factor beta receptor signaling pathway
